Source: MetaCyc pathway diagram

Processes:
1. glycerol => H2O + 3-hydroxypropionaldehyde
   catalysed by: glycerol dehydratase; glycerol dehydratase (DhaB, DhaC, DhaE); glycerol dehydratase (PduD, PduE, PduC) (needs or is activated by adenosylcobalamin) (inhibited by p-chloromercuribenzoate, Ag+, Hg2+)
2. NADH + 3-hydroxypropionaldehyde + H+ <=> NAD+ + 1,3-propanediol
   catalysed by: DhaT (needs or is activated by Mn2+, Fe2+); 1,3-propanediol dehydrogenase (needs or is activated by Mn2+); DhaT

Pathway name: glycerol degradation III

Identifier: PWY-6130
